Pathway: peptidoglycan biosynthesis
Organism: Protochlamydia amoebophila (strain UWE25)

Class: Cell wall biogenesis

Member: Phospho-N-acetylmuramoyl-pentapeptide-transferase, gene mraY (pc1252), UniProt Q6MBS3, EC 2.7.8.13
  UDP-N-acetyl-alpha-D-muramoyl-L-alanyl-gamma-D-glutamyl-meso-2,6-diaminopimeloyl-D-alanyl-D-alanine + di-trans,octa-cis-undecaprenyl phosphate = di-trans,octa-cis-undecaprenyl diphospho-N-acetyl-alpha-D-muramoyl-L-alanyl-D-glutamyl-meso-2,6-diaminopimeloyl-D-alanyl-D-alanine + UMP [RHEA:28386]
  Cofactors: Mg(2+)
  Location: Cell inner membrane; Multi-pass membrane protein
  Evidence for the pathway: by sequence model
Member: UDP-N-acetylglucosamine 1-carboxyvinyltransferase, gene murA (pc0229), UniProt Q6MEP6, EC 2.5.1.7
  phosphoenolpyruvate + UDP-N-acetyl-alpha-D-glucosamine = UDP-N-acetyl-3-O-(1-carboxyvinyl)-alpha-D-glucosamine + phosphate [RHEA:18681]
  Location: Cytoplasm
  Function: Cell wall formation. Adds enolpyruvyl to UDP-N-acetylglucosamine.
  Evidence for the pathway: by sequence model
Member: UDP-N-acetylenolpyruvoylglucosamine reductase, gene murB (pc1624), UniProt Q6MAQ1, EC 1.3.1.98
  UDP-N-acetyl-alpha-D-muramate + NADP(+) = UDP-N-acetyl-3-O-(1-carboxyvinyl)-alpha-D-glucosamine + NADPH + H(+) [RHEA:12248]
  Cofactors: FAD
  Location: Cytoplasm
  Function: Cell wall formation.
  Evidence for the pathway: by sequence model
Member: UDP-N-acetylmuramate--L-alanine ligase, gene murC (pc1247), UniProt Q6MBS8, EC 6.3.2.8
  UDP-N-acetyl-alpha-D-muramate + L-alanine + ATP = UDP-N-acetyl-alpha-D-muramoyl-L-alanine + ADP + phosphate + H(+) [RHEA:23372]
  Location: Cytoplasm
  Evidence for the pathway: by sequence model
Member: UDP-N-acetylmuramoylalanine--D-glutamate ligase, gene murD (pc1251), UniProt Q6MBS4, EC 6.3.2.9
  UDP-N-acetyl-alpha-D-muramoyl-L-alanine + D-glutamate + ATP = UDP-N-acetyl-alpha-D-muramoyl-L-alanyl-D-glutamate + ADP + phosphate + H(+) [RHEA:16429]
  Location: Cytoplasm
  Evidence for the pathway: by sequence model
Member: UDP-N-acetylglucosamine--N-acetylmuramyl-(pentapeptide) pyrophosphoryl-undecaprenol N-acetylglucosamine transferase, gene murG (pc1248), UniProt Q6MBS7, EC 2.4.1.227
  di-trans,octa-cis-undecaprenyl diphospho-N-acetyl-alpha-D-muramoyl-L-alanyl-D-glutamyl-meso-2,6-diaminopimeloyl-D-alanyl-D-alanine + UDP-N-acetyl-alpha-D-glucosamine = di-trans,octa-cis-undecaprenyl diphospho-[N-acetyl-alpha-D-glucosaminyl-(1->4)]-N-acetyl-alpha-D-muramoyl-L-alanyl-D-glutamyl-meso-2,6-diaminopimeloyl-D-alanyl-D-alanine + UDP + H(+) [RHEA:31227]
  Location: Cell inner membrane; Peripheral membrane protein; Cytoplasmic side
  Function: Cell wall formation. Catalyzes the transfer of a GlcNAc subunit on undecaprenyl-pyrophosphoryl-MurNAc-pentapeptide (lipid intermediate I) to form undecaprenyl-pyrophosphoryl-MurNAc-(pentapeptide)GlcNAc (lipid intermediate II).
  Evidence for the pathway: by sequence model
